MNXR157249: Fatty-acid--CoA ligase (octadecenoate)

Reaction: Oleoyl CoA n C1819CoA (MNXM1093493) + diphosphate (MNXM11) + AMP (MNXM728294) = (9Z)-octadecenoate (MNXM1364393) + ATP (MNXM3) + CoA (MNXM727276)
Not balanced or not checked.
Compounds:
- Oleoyl CoA n C1819CoA (MNXM1093493; biggM:olcoa)
- diphosphate (MNXM11; chebi:33019), HO7P2, charge -3, SMILES [H]OP(=O)([O-])OP(=O)([O-])[O-]
- AMP (MNXM728294; chebi:456215), C10H12N5O7P, charge -2, SMILES NC1=NC=NC2=C1N=CN2[C@@H]1O[C@H](COP(=O)([O-])[O-])[C@@H](O)[C@H]1O
- (9Z)-octadecenoate (MNXM1364393; chebi:30823), C18H33O2, charge -1, SMILES CCCCCCCC/C=C\CCCCCCCC(=O)[O-]
- ATP (MNXM3; chebi:30616), C10H12N5O13P3, charge -4, SMILES NC1=NC=NC2=C1N=CN2[C@@H]1O[C@H](COP(=O)([O-])OP(=O)([O-])OP(=O)([O-])[O-])[C@@H](O)[C@H]1O
- CoA (MNXM727276; chebi:57287), C21H32N7O16P3S, charge -4, SMILES CC(C)(COP(=O)([O-])OP(=O)([O-])OC[C@H]1O[C@@H](N2C=NC3=C2N=CN=C3N)[C@H](O)[C@@H]1OP(=O)([O-])[O-])[C@@H](O)C(=O)NCCC(=O)NCCS

The same reaction in each source database:
- BiGG FACOAL181_2 (Fatty-acid--CoA ligase (octadecenoate)): AMP C10H12N5O7P + Diphosphate + Oleoyl CoA  n C1819CoA  C39H64N7O17P3S = ATP C10H12N5O13P3 + Coenzyme A + Octadecenoate (n-C18:1)
